C1b-C1y:*-C5x:C1b+C5a-C1x+C5a; C6a-C5x:O6a+*-*+C1y:C1b+O6a-C1x+O5x
KEGG reaction class RC01429 (atom-type changes at the reaction centre, the different atoms and the matched atoms)

Substrate-product pairs:
Pimeloyl-CoA / 2-Oxocyclohexane-1-carbonyl-CoA
4-Isopropenyl-2-oxy-cyclohexanecarboxyl-CoA / 3-Isopropenylpimelyl-CoA

Reactions:
2-Oxocyclohexane-1-carbonyl-CoA + H2O <=> Pimeloyl-CoA (R05592)
4-Isopropenyl-2-oxy-cyclohexanecarboxyl-CoA + H2O <=> 3-Isopropenylpimelyl-CoA (R06371)

Pathways:
Benzoate degradation (rn00362)
Limonene degradation (rn00903)
Metabolic pathways (rn01100)
Microbial metabolism in diverse environments (rn01120)
Degradation of aromatic compounds (rn01220)

Orthologs:
2-ketocyclohexanecarboxyl-CoA hydrolase [EC:3.1.2.-] (K07536)
